The proposed T835M-UNC5C- and V642I-APP-induced neuronal death-signaling pathways
An Alzheimer Disease-linked Rare Mutation Potentiates Netrin Receptor Uncoordinated-5C-induced Signaling That Merges with Amyloid β Precursor Protein Signaling. Yuichi Hashimoto, et al. J Biol Chem. 2016 Jun 3;291(23):12282-12293. PMC4933276, FIGURE 10

Schematic illustration of the proposed T835M-UNC5C- and V642I-APP-induced neuronal death-signaling pathways. The UNC5C-induced death-signaling pathway is mediated by DAPK1, PKD, ASK1, JNK, NADPH oxidase, and caspases (–), and the APP-induced death-signaling pathway is mediated by Go, Rac1/Cdc42, ASK1, MAPKK, JNK, NADPH oxidase, and caspases (). The T835M mutation of UNC5C and a London-type mutation of APP, V642I, intensify each death signaling () (). CLSP binds to the heterotrimeric Humanin receptor and induces expression of SH3BP5, which inhibits the UNC5C- and APP-mediated death signaling by inhibiting JNK () (, , , ). Netrin1 binds to UNC5C and inhibits the UNC5C-induced death signaling (). Netrin1 binds to APP and partially inhibits the APP-induced death signaling and reduces the production of Aβ () ().

Possible Homo sapiens genes, matched automatically to the figure's text: UNC5C, APP, CDC42, RAC1, DAPK1, JAK2, STAT3, SH3BP5, CNTFR
